One subsystem of Curated model of A. baumannii AB0057 (BioModels MODEL2406250011), a genome-scale metabolic model of Acinetobacter baumannii AB0057: 45 reactions and 23 genes.

- CMP + 2 proton + Plasmenylethanolamine <=> 1-Alkenyl-2-acylglycerol + CDP-ethanolamine(1-) in the cytoplasm. R07384, encoded by g.1744.peg.2355.
- Ethanolamine => acetaldehyde + Ammonium in the cytoplasm. Ethanolamine ammonia-lyase (EC 4.3.1.7), encoded by g.1744.peg.1119 or g.1744.peg.1234 or g.1744.peg.1499.
- Ethanolamine + hydrogenphosphate => (2-Aminoethyl)phosphonate + Hydrogen peroxide in the cytoplasm. Ethanolamine phosphorylase (EC 4.99.1.-), encoded by g.1744.peg.2600.
- Acetyl-CoA + D-Glucosamine 1-phosphate => N-Acetyl-D-glucosamine 1-phosphate + Coenzyme A + proton in the cytoplasm. Glucosamine-1-phosphate N-acetyltransferase (EC 2.3.1.157, 2.3.1.4), encoded by 480119.5.peg.3698.
- ATP + Ammonium + Undecaprenyl-diphospho-N-acetylmuramoyl-(N-acetylglucosamine)-L-alanyl-D-glutamyl-L-lysyl-D-alanyl-D-alanine => ADP + proton + hydrogenphosphate + Undecaprenyl-diphospho-N-acetylmuramoyl-(N-acetylglucosamine)-L-alanyl-D-glutaminyl-L-lysyl-D-alanyl-D-alanine in the cytoplasm. GLNSP1 (EC 6.3.1.2), encoded by g.1744.peg.1737.
- 3-hydroxyadipyl-CoA + Nicotinamide adenine dinucleotide => 2 proton + Nicotinamide adenine dinucleotide - reduced + 3-Oxoadipyl-CoA in the cytoplasm. 3-hydroxybutyryl-CoA dehydrogenase (EC 1.1.1.157), no gene assigned.
- Glycerol 3-phosphate + fa6coa,Iso-C16:0 CoA Isohexadecanoyl-CoA <=> 1-hexadecanoyl-sn-glycerol 3-phosphate + Coenzyme A in the cytoplasm. Hexadecanoyl(palmitoyl)-glycerol-3-phosphate O-acyltransferase, encoded by g.1744.peg.2380.
- D-Glucosamine 1-phosphate <=> D-Glucosamine 6-phosphate in the cytoplasm. Phosphoglucosamine mutase (EC 5.4.2.10), encoded by 480119.5.peg.3623.
- Prenol-45n teichoic acid + 45 UDPglucose <=> 45 proton + Prenol-45n teichoic acid-glucose substituted + 45 UDP in the cytoplasm. Polyglycerol-phosphate alpha-glucosyltransferase, encoded by g.1744.peg.2249 or g.1744.peg.2403.
- Glycerol 3-phosphate + Stearoyl-CoA (n-C18:0CoA) => 1-octadecanoyl-sn-glycerol 3-phosphate + Coenzyme A in the cytoplasm. Serine--glyoxylate aminotransferase (EC 2.6.1.45), encoded by g.1744.peg.2380.
- Glycerol 3-phosphate + Tetradecanoyl-CoA (n-C14:0CoA) <=> 1-tetradecanoyl-sn-glycerol 3-phosphate + Coenzyme A in the cytoplasm. Tetradecanoyl-CoA(myristoyl)-glycerol-3-phosphate O-acyltransferase, encoded by g.1744.peg.2380.
- dTDP-4-dehydro-6-deoxy-alpha-D-glucose(2-) => dTDP-4-dehydro-6-deoxy-L-mannose(2-) in the cytoplasm. DTDP-4-dehydrorhamnose 3,5-epimerase (EC 5.1.3.13), encoded by unknown gene.
- Myristoyllipoteichoic acid (n=24), linked, unsubstituted + 24 UDPglucose <=> 24 proton + Myristoyllipoteichoic acid (n=24), linked, glucose substituted + 24 UDP in the cytoplasm. Myristoyl-lipoteichoic acid synthesis n=24 linked glucose substituted, encoded by g.1744.peg.2249 or g.1744.peg.2403.
- Palmitoyllipoteichoic acid (n=24), linked, unsubstituted + 24 UDPglucose <=> 24 proton + Palmitoyllipoteichoic acid (n=24), linked, glucose substituted + 24 UDP in the cytoplasm. Palmitoyl-lipoteichoic acid synthesis n=24 linked glucose substituted, encoded by g.1744.peg.2403 or g.1744.peg.2249.
- Stearoyllipoteichoic acid (n=24), linked, unsubstituted + 24 UDPglucose <=> 24 proton + Stearoyllipoteichoic acid (n=24), linked, glucose substituted + 24 UDP in the cytoplasm. Stearoyl-lipoteichoic acsd synthesis n=24 linked glucose substituted, encoded by g.1744.peg.2249 or g.1744.peg.2403.
- Anteisopentadecanoyllipoteichoic acid (n=24), linked, unsubstituted + 24 UDPglucose <=> Anteisopentadecanoyllipoteichoic acid (n=24), linked, glucose substituted + 24 proton + 24 UDP in the cytoplasm. Anteisopentadecanoyl-lipoteichoic acid synthesis n=24 linked glucose substituted, encoded by g.1744.peg.2403 or g.1744.peg.2249.
- Anteisoheptadecanoyllipoteichoic acid (n=24), linked, unsubstituted + 24 UDPglucose <=> Anteisoheptadecanoyllipoteichoic acid (n=24), linked, glucose substituted + 24 proton + 24 UDP in the cytoplasm. Anteisoheptadecanoyl-lipoteichoic acid synthesis n=24 linked glucose substituted, encoded by g.1744.peg.2403 or g.1744.peg.2249.
- Isotetradecanoyllipoteichoic acid (n=24), linked, unsubstituted + 24 UDPglucose <=> 24 proton + Isotetradecanoyllipoteichoic acid (n=24), linked, glucose substituted + 24 UDP in the cytoplasm. Isotetradecanoyl-lipoteichoic acid synthesis n=24 linked glucose substituted, encoded by g.1744.peg.2249 or g.1744.peg.2403.
- Isopentadecanoyllipoteichoic acid (n=24), linked, unsubstituted + 24 UDPglucose <=> 24 proton + Isopentadecanoyllipoteichoic acid (n=24), linked, glucose substituted + 24 UDP in the cytoplasm. Isopentadecanoyl-lipoteichoic acid synthesis n=24 linked glucose substituted, encoded by g.1744.peg.2249 or g.1744.peg.2403.
- Isohexadecanoyllipoteichoic acid (n=24), linked, unsubstituted + 24 UDPglucose <=> 24 proton + Isohexadecanoyllipoteichoic acid (n=24), linked, glucose substituted + 24 UDP in the cytoplasm. Isohexadecanoyl-lipoteichoic acid synthesis n=24 linked glucose substituted, encoded by g.1744.peg.2403 or g.1744.peg.2249.
- Isoheptadecanoyllipoteichoic acid (n=24), linked, unsubstituted + 24 UDPglucose <=> 24 proton + Isoheptadecanoyllipoteichoic acid (n=24), linked, glucose substituted + 24 UDP in the cytoplasm. Isoheptadecanoyl-lipoteichoic acid synthesis n=24 linked glucose substituted, encoded by g.1744.peg.2249 or g.1744.peg.2403.
- Myristoyllipoteichoic acid (n=24), linked, unsubstituted + 24 UDP-N-acetyl-alpha-D-glucosamine(2-) <=> 24 proton + Myristoyllipoteichoic acid (n=24), linked, N-acetyl-D-glucosamine + 24 UDP in the cytoplasm. myristoyl-lipoteichoic acid synthesis (n=24), linked, N-acetylglucosamine substituted (EC 2.7.8.-), encoded by g.1744.peg.410.
- Palmitoyllipoteichoic acid (n=24), linked, unsubstituted + 24 UDP-N-acetyl-alpha-D-glucosamine(2-) <=> 24 proton + Palmitoyllipoteichoic acid (n=24), linked, N-acetyl-D-glucosamine + 24 UDP in the cytoplasm. palmitoyl-lipoteichoic acid synthesis (n=24), linked, N-acetylglucosamine substituted (EC 2.7.8.-), encoded by g.1744.peg.410.
- Stearoyllipoteichoic acid (n=24), linked, unsubstituted + 24 UDP-N-acetyl-alpha-D-glucosamine(2-) <=> 24 proton + Stearoyllipoteichoic acid (n=24), linked, N-acetyl-D-glucosamine + 24 UDP in the cytoplasm. stearoyl-lipoteichoic acid synthesis (n=24), linked, N-acetylglucosamine substituted (EC 2.7.8.-), encoded by g.1744.peg.410.
- Anteisopentadecanoyllipoteichoic acid (n=24), linked, unsubstituted + 24 UDP-N-acetyl-alpha-D-glucosamine(2-) <=> Anteisopentadecanoyllipoteichoic acid (n=24), linked, N-acetyl-D-glucosamine + 24 proton + 24 UDP in the cytoplasm. anteisopentadecanoyl-lipoteichoic acid synthesis (n=24), linked, N-acetylglucosamine substituted (EC 2.7.8.-), encoded by g.1744.peg.410.
- Anteisoheptadecanoyllipoteichoic acid (n=24), linked, unsubstituted + 24 UDP-N-acetyl-alpha-D-glucosamine(2-) <=> Anteisoheptadecanoyllipoteichoic acid (n=24), linked, N-acetyl-D-glucosamine + 24 proton + 24 UDP in the cytoplasm. anteisoheptadecanoyl-lipoteichoic acid synthesis (n=24), linked, N-acetylglucosamine substituted (EC 2.7.8.-), encoded by g.1744.peg.410.
- Isotetradecanoyllipoteichoic acid (n=24), linked, unsubstituted + 24 UDP-N-acetyl-alpha-D-glucosamine(2-) <=> 24 proton + Isotetradecanoyllipoteichoic acid (n=24), linked, N-acetyl-D-glucosamine + 24 UDP in the cytoplasm. isotetradecanoyl-lipoteichoic acid synthesis (n=24), linked, N-acetylglucosamine substituted (EC 2.7.8.-), encoded by g.1744.peg.410.
- Isopentadecanoyllipoteichoic acid (n=24), linked, unsubstituted + 24 UDP-N-acetyl-alpha-D-glucosamine(2-) <=> 24 proton + Isopentadecanoyllipoteichoic acid (n=24), linked, N-acetyl-D-glucosamine + 24 UDP in the cytoplasm. isopentadecanoyl-lipoteichoic acid synthesis (n=24), linked, N-acetylglucosamine substituted (EC 2.7.8.-), encoded by g.1744.peg.410.
- Isohexadecanoyllipoteichoic acid (n=24), linked, unsubstituted + 24 UDP-N-acetyl-alpha-D-glucosamine(2-) <=> 24 proton + Isohexadecanoyllipoteichoic acid (n=24), linked, N-acetyl-D-glucosamine + 24 UDP in the cytoplasm. isohexadecanoyl-lipoteichoic acid synthesis (n=24), linked, N-acetylglucosamine substituted (EC 2.7.8.-), encoded by g.1744.peg.410.
- Isoheptadecanoyllipoteichoic acid (n=24), linked, unsubstituted + 24 UDP-N-acetyl-alpha-D-glucosamine(2-) <=> 24 proton + Isoheptadecanoyllipoteichoic acid (n=24), linked, N-acetyl-D-glucosamine + 24 UDP in the cytoplasm. isoheptadecanoyl-lipoteichoic acid synthesis (n=24), linked, N-acetylglucosamine substituted (EC 2.7.8.-), encoded by g.1744.peg.410.
- proton + Nicotinamide adenine dinucleotide phosphate - reduced + UDP-N-acetyl-3-O-(1-carboxyvinyl)-D-glucosamine => Nicotinamide adenine dinucleotide phosphate + UDP-N-acetylmuramate in the cytoplasm. UDP-N-acetylenolpyruvoylglucosamine reductase (EC 1.1.1.158, 1.3.1.98), encoded by g.1744.peg.1374.
- L-alanine + ATP + UDP-N-acetylmuramate => ADP + proton + hydrogenphosphate + UDP-N-acetylmuramoyl-L-alanine in the cytoplasm. UDP-N-acetylmuramoyl-L-alanine synthetase (EC 6.3.2.8), encoded by g.1744.peg.2885.
- ATP + D-Glutamate + UDP-N-acetylmuramoyl-L-alanine => ADP + proton + hydrogenphosphate + UDP-N-acetylmuramoyl-L-alanyl-D-glutamate in the cytoplasm. UDP-N-acetylmuramoyl-L-alanyl-D-glutamate synthetase (EC 6.3.2.9), encoded by g.1744.peg.2338.
- meso-2,6-Diaminoheptanedioate + ATP + UDP-N-acetylmuramoyl-L-alanyl-D-glutamate => ADP + proton + hydrogenphosphate + UDP-N-acetylmuramoyl-L-alanyl-D-gamma-glutamyl-meso-2,6-diaminopimelate in the cytoplasm. UDP-N-acetylmuramoyl-L-alanyl-D-glutamyl-meso-2,6-diaminopimelate synthetase (EC 6.3.2.13), encoded by g.1744.peg.2515.
- D-Alanyl-D-alanine + ATP + UDP-N-acetylmuramoyl-L-alanyl-D-gamma-glutamyl-meso-2,6-diaminopimelate => ADP + proton + hydrogenphosphate + UDP-N-acetylmuramoyl-L-alanyl-D-glutamyl-meso-2,6-diaminopimeloyl-D-alanyl-D-alanine in the cytoplasm. UDP-N-acetylmuramoyl-L-alanyl-D-glutamyl-meso-2,6-diaminopimeloyl-D-alanyl-D-alanine synthetase (EC 6.3.2.15, 6.3.2.10), encoded by g.1744.peg.2657.
- Undecaprenyl phosphate + UDP-N-acetylmuramoyl-L-alanyl-D-glutamyl-meso-2,6-diaminopimeloyl-D-alanyl-D-alanine => Undecaprenyl-diphospho-N-acetylmuramoyl-L-alanyl-D-glutamyl-meso-2,6-diaminopimeloyl-D-alanyl-D-alanine + UMP in the cytoplasm. Phospho-N-acetylmuramoyl-pentapeptide-transferase (meso-2,6-diaminopimelate) (EC 2.7.8.13), encoded by g.1744.peg.2355.
- UDP-N-acetyl-alpha-D-glucosamine(2-) + Undecaprenyl-diphospho-N-acetylmuramoyl-L-alanyl-D-glutamyl-meso-2,6-diaminopimeloyl-D-alanyl-D-alanine => proton + Undecaprenyl-diphospho-N-acetylmuramoyl-(N-acetylglucosamine)-L-ala-D-glu-meso-2,6-diaminopimeloyl-D-ala-D-ala + UDP in the cytoplasm. UDP-N-acetylglucosamine-N-acetylmuramyl-(pentapeptide)pyrophosphoryl-undecaprenol N-acetylglucosamine transferase (EC 2.4.1.227), encoded by g.1744.peg.2389.
- ATP + Ammonium + Undecaprenyl-diphospho-N-acetylmuramoyl-(N-acetylglucosamine)-L-ala-D-glu-meso-2,6-diaminopimeloyl-D-ala-D-ala => ADP + proton + hydrogenphosphate + Undecaprenyl-diphospho-N-acetylmuramoyl-(N-acetylglucosamine)-L-alanyl-D-glutaminyl-meso-2,6-diaminopimeloyl-D-alanyl-D-alanine in the cytoplasm. GLNSP3 (EC 6.3.1.2), encoded by g.1744.peg.1737.
- Peptidoglycan polymer (n-1 subunits) + proton + Undecaprenyl-diphospho-N-acetylmuramoyl-(N-acetylglucosamine)-L-ala-D-glu-meso-2,6-diaminopimeloyl-D-ala-D-ala => Peptidoglycan polymer (n subunits) + carbon dioxide + Undecaprenyl diphosphate in the cytoplasm. Peptidoglycan subunit synthesis, encoded by g.1744.peg.1028 or g.1744.peg.2141 or g.1744.peg.1660.
- Water + Undecaprenyl diphosphate => proton + hydrogenphosphate + Undecaprenyl phosphate in the cytoplasm. Undecaprenyl-diphosphatase (EC 3.6.1.27), encoded by g.1744.peg.2265.
- UDP-N-acetyl-alpha-D-glucosamine(2-) + Undecaprenyl phosphate => UMP + Undecaprenyl diphospho N-acetyl-glucosamine in the cytoplasm. UDP-N-acetylglucosamine:undecaprenylphosphate N-acetylglucosamine -1-phosphate transferase (EC 2.7.8.33), encoded by g.1744.peg.410.
- UDP-N-acetylmuramoyl-L-alanyl-gamma-D-glutamyl-L-lysyl-D-alanyl-D-alanine + Undecaprenyl phosphate => Undecaprenyl-diphospho-N-acetylmuramoyl-L-alanyl-gamma-D-glutamyl-L-lysyl-D-alanyl-D-alanine + UMP in the cytoplasm. Phospho-N-acetylmuramoyl-pentapeptide-transferase (gamma-glutamate) (EC 2.7.8.13), encoded by g.1744.peg.2355.
- Undecaprenyl-diphospho-N-acetylmuramoyl-L-alanyl-gamma-D-glutamyl-L-lysyl-D-alanyl-D-alanine + UDP-N-acetyl-alpha-D-glucosamine(2-) => proton + Undecaprenyl-diphospho-N-acetylmuramoyl-(N-acetylglucosamine)-L-alanyl-gamma-D-glutamyl-L-lysyl-D-alanyl-D-alanine + UDP in the cytoplasm. UDP-N-acetylglucosamine-N-acetylmuramyl-(pentapeptide)pyrophosphoryl-undecaprenol N-acetylglucosamine transferase (EC 2.4.1.227), encoded by g.1744.peg.2389.
- ATP + Ammonium + Undecaprenyl-diphospho-N-acetylmuramoyl-(N-acetylglucosamine)-L-alanyl-gamma-D-glutamyl-L-lysyl-D-alanyl-D-alanine => ADP + proton + hydrogenphosphate + Undecaprenyl-diphospho-N-acetylmuramoyl-(N-acetylglucosamine)-L-alanyl-D-isoglutaminyl-L-lysyl-D-alanyl-D-alanine in the cytoplasm. Glutamine synthetase (uaaGgla) (EC 6.3.1.2, 6.3.5.-), encoded by g.1744.peg.1737.
- Farnesyl diphosphate + 8 Isopentenyl diphosphate => 8 Diphosphate + Undecaprenyl diphosphate in the cytoplasm. Undecaprenyl diphosphate synthase (EC 2.5.1.31, 2.5.1.-), encoded by g.1744.peg.1296.

Genes: g.1744.peg.410, g.1744.peg.2355, g.1744.peg.1119, g.1744.peg.1234, g.1744.peg.1499, g.1744.peg.2600, 480119.5.peg.3698, g.1744.peg.1737, g.1744.peg.2380, g.1744.peg.1028, g.1744.peg.2141, g.1744.peg.1660, 480119.5.peg.3623, g.1744.peg.2249, g.1744.peg.2403, g.1744.peg.2515, g.1744.peg.2389, g.1744.peg.2338, g.1744.peg.2885, g.1744.peg.1374, g.1744.peg.2265, g.1744.peg.1296, g.1744.peg.2657

Subsystem: Cell wall biosynthesis